Neuroendocrine secretory protein 55 (gene GNAS, UniProt O18979, BMDBP02247, locus 13q22)

Organism: Bos taurus
Type: enzyme
General function: Posttranslational modification, protein turnover, chaperones

Associated metabolites:
Keratan